# Sema4a
Organism: Mus musculus
Protein name: Semaphorin-4A

Receptors in cell-cell communication lists:
- Plxnd1 (Plexin-D1): listed by Baccin 2020, Cain 2020, CellTalkDB, ConnectomeDB2025, LIANA mouse consensus, OmniPath ligrecextra, Skelly 2018; inferred from the human pair; membrane ligand; curators' verdict: correct; PMID 31033088, 17318185, 22325954, 22442441, 11245885, 26633812
- Plxnb1 (Plexin-B1): listed by CellChatDB v2, CellTalkDB, ConnectomeDB2025, LIANA mouse consensus, OmniPath ligrecextra; SEMA4 signalling; cell-cell contact; PMID 27533782, 21203905, 20043131, 29981480, 31236543, 17318185, 24043639, 26633812
- Plxnb2 (Plexin-B2): listed by CellChatDB v2, CellTalkDB, ConnectomeDB2025, LIANA mouse consensus, OmniPath ligrecextra; SEMA4 signalling; cell-cell contact; PMID 27533782, 29981480, 20043131, 22442441, 17318185, 26633812
- Plxnb3 (Plexin-B3): listed by CellChatDB v2, ConnectomeDB2025, LIANA mouse consensus, OmniPath ligrecextra; SEMA4 signalling; cell-cell contact; PMID 27533782, 20043131, 17318185, 11245885, 26633812, 32196115
- Nrp1 (Neuropilin-1): listed by CellTalkDB, ConnectomeDB2025; PMID 23913274, 22948112
- Nrp1+Plxna1: listed by CellChatDB v2, LIANA mouse consensus; SEMA4 signalling; cell-cell contact; PMID 27533782
- Nrp1+Plxna2: listed by CellChatDB v2, LIANA mouse consensus; SEMA4 signalling; cell-cell contact; PMID 27533782
- Nrp1+Plxna3: listed by CellChatDB v2, LIANA mouse consensus; SEMA4 signalling; cell-cell contact; PMID 27533782
- Nrp1+Plxna4: listed by CellChatDB v2, LIANA mouse consensus; SEMA4 signalling; cell-cell contact; PMID 27533782
- Timd2 (T-cell immunoglobulin and mucin domain-containing protein 2): listed by CellChatDB v2, ConnectomeDB2025; SEMA4 signalling; cell-cell contact; PMID 22325954, 12374982